Deoxy-guanosine + Orthophosphate = 2-Deoxy-D-ribose 1-phosphate + Guanine ( Purine nucleotides and Nucleosides metabolism )
Source: INOH, through Pathway Commons. Organism: Homo sapiens.
Genes (1): TYMP
Small molecules (4): 2'-deoxyguanosine; 2-Deoxy-D-ribose 1-phosphate; Orthophosphate; guanine
Pathway Commons derived these pairs by rule from the database's reactions. Any PMIDs belong to those reactions, and may not test the pair. Where INOH names a whole class, such as kinases, every member is listed, tested or not.

Relations between its molecules:
- Each of 2-Deoxy-D-ribose 1-phosphate, guanine, 2'-deoxyguanosine is consumed under control of TYMP.
- 2-Deoxy-D-ribose 1-phosphate is used to produce 2'-deoxyguanosine.
- guanine is used to produce 2'-deoxyguanosine [PMID 2104852, 3029074, 6087295, 6771276, 9305963].
- 2'-deoxyguanosine is used to produce 2-Deoxy-D-ribose 1-phosphate; guanine [PMID 2104852, 3029074, 6087295, 6771276, 9305963].
- TYMP controls production of 2-Deoxy-D-ribose 1-phosphate [PMID 11103787]; 2'-deoxyguanosine, guanine.
- 2-Deoxy-D-ribose 1-phosphate reacts with guanine.
- Orthophosphate reacts with 2'-deoxyguanosine.